A KEGG ortholog group

[Pathways]
- Glycosaminoglycan biosynthesis - heparan sulfate / heparin (map00534)

[Functional classification]
- KEGG Orthology (KO) > Brite Hierarchies > Protein families: metabolism > Glycosyltransferases
- Enzymes > 2. Transferases > 2.8  Transferring sulfur-containing groups > 2.8.2  Sulfotransferases > 2.8.2.29  this ortholog
- Glycosyltransferases > Unclassified > Sulfotransferases

Name of this ortholog: [heparan sulfate]-glucosamine 3-sulfotransferase 2
KEGG ortholog K07808
Symbol: HS3ST2
EC: 2.8.2.29

[Genes in model organisms]
- Homo sapiens (human): HS3ST2
- Mus musculus (house mouse): Hs3st2
- Rattus norvegicus (rat): Hs3st2
- Danio rerio (zebrafish): hs3st2

[Cross-references]
- GO: 0033871

[References]
- Liu J et al. Expression of heparan sulfate D-glucosaminyl 3-O-sulfotransferase isoforms reveals novel substrate specificities. J Biol Chem 274:5185-92 (1999) PMID:9988768
